Protein: NCF4 (neutrophil cytosolic factor 4)
Species: Homo sapiens
Database: PhosphoSitePlus regulatory sites
Protein type: Oxidoreductase
UniProt: Q15080

Modified sites with a known effect (1):
- T154 phosphorylation: LRRLRPRtRKVKSVS | function: enzymatic activity, induced | PMID 34264265
